Role of TRPML1 in the regulation of ERK signaling in cells harboring HRASG12V mutations
PMC6768051
